thiamine diphosphate biosynthesis II (Bacillus) (MetaCyc pathway)

2 reactions in ModelSEED biochemistry, ordered through shared intermediates.

1. 2 H+ + 4-Amino-2-methyl-5-diphosphomethylpyrimidine + 2-(2-Carboxy-4-methylthiazol-5-yl)ethyl phosphate => CO2 + PPi + Thiamine phosphate
  thiamine-phosphate diphosphorylase, rxn23042; EC 2.5.1.3
2. ATP + H+ + Thiamine phosphate => ADP + TPP
  ATP:thiamin-phosphate phosphotransferase, rxn00438; EC 2.7.4.16; dG'0 -2.1 +/- 1.8 kcal/mol (dGPredictor)

Classes: Thiamine Diphosphate Biosynthesis; Thiamine Biosynthesis; Vitamin Biosynthesis; Cofactor, Prosthetic Group, Electron Carrier, and Vitamin Biosynthesis

Contained in: superpathway of thiamine diphosphate biosynthesis II